Proposed model of the Lgr5-mediated stimulation of cancer growth through activation of the Wnt/Beta-catenin signaling pathway
Lgr5 in cancer biology: functional identification of Lgr5 in cancer progression and potential opportunities for novel therapy. Liangliang Xu, et al. Stem Cell Res Ther. 2019;10:219. PMC6664754, Fig. 2

Proposed model of the Lgr5-mediated stimulation of cancer growth through activation of the Wnt/β-catenin signaling pathway. R-spondin activates Leucine-rich repeat-containing G protein-coupled receptor 5 (Lgr5). Once activated, Lgr5 protein recruits LRP-frizzled receptor complex, which binds to Wnt ligands, reinforcing Wnt signaling following phosphorylation of LRP5/6. A series of steps ensue, including the accumulation of β-catenin, which is translocated to the nucleus, inducing the expression of various Wnt target genes (such as C-myc, Cyclin D1, Lgr5) after binding together with the TCF/LEF family of transcription factors, which leads to tumor progression through stimulation of cell proliferation, epithelial-mesenchymal-transition (EMT), and stemness maintenance of cancer stem cells (CSCs). TCF, T cell-factor; LEF, lymphoid enhancer-binding factor

Possible Homo sapiens genes, matched automatically to the figure's text: LRP6, LRP5, LGR5, CTNNB1, CCND1
